Automatic matches of the figure's words to Homo sapiens gene names (unchecked): KDM6A, KLF4, SOCS3, STAT3, SOX11, REST, LHX2, CTCF, KLF9, SOX2, TET2, TET1, TDG, EZH2, BMAL1, CACNA2D2, TET3, ARF6, PROM1, DCLK2, FMN2, MTOR, DGAT2, DGAT1, TG, GSK3B, OPA1, MFN2, OPTN, TRAK1, KIF5B, ARMCX1
Automatic matches of the figure's words to Mus musculus gene names (unchecked): Kdm6a, Klf4, Socs3, Stat3, Sox11, Rest, Lhx2, Ctcf, Klf9, Sox2, Tet2, Tet1, Tdg, Ezh2, Bmal1, Cacna2d2, Tet3, Arf6, Prom1, Dclk2, Fmn2, Mtor, Dgat2, Dgat1, Tg, Gsk3b, Eif4e, Opa1, Mfn2, Optn, Trak1, Kif5b, Armcx1

Caption: Neuronal‐intrinsic mechanisms driving effective axon regeneration following nerve injury. (A) Multiple transcription factors, including STAT3, c‐Myc (and its downstream target AP4), SOX11, and LHX2, control the (re‐)expression of intrinsic transcriptional programmes required for effective axonal outgrowth (i.e., regeneration‐associated genes; RAGs) following axotomy. Lin28 acts post‐transcriptionally to suppress let‐7 microRNA maturation, thereby enabling expression of key RAGs such as c‐Myc and STAT3 to initiate intrinsic regenerative programmes. Conversely, several transcriptional repressors, such as KLF4 (which antagonizes STAT3 activity), Kdm6a, KLF9, SOCS3 (which inhibits STAT3 phosphorylation), REST, CTCF, and the MDM2/MDM4 complex (which blocks the p53‐dependent transcriptional pathway), restrict the reactivation of RAGs, thereby limiting axonal regrowth in the adult mammalian CNS. (B) mTOR serves as a critical regulator of protein translation through its effectors S6K1 and 4E‐BP. Phosphorylation of S6K1 enhances translation through ribosomal protein S6, whereas phosphorylation of 4E‐BP releases its binding with eIF4E, enabling assembly of the eIF4F complex to initiate cap‐dependent protein translation—both processes contribute to enhanced axonal regeneration. In contrast, GSK3β inhibits eIF2B‐dependent protein synthesis, thereby suppressing axonal regrowth. (C) In the adult PNS, up‐regulation of RAGs following axotomy is driven by TET3‐mediated DNA demethylation. Conversely, the core circadian clock transcriptional regulator Bmal1 suppresses TET3 expression, thereby restricting TET3‐mediated DNA demethylation and up‐regulation of RAGs. Additionally, three Yamanaka transcription factors (OCT4, SOX2, and KLF4) restore DNA methylation patterns observed in developing neurons to drive RAG expression via TET1‐ and TET2‐dependent mechanisms, thereby promoting CNS regeneration. (D) Components of the synaptic vesicle machinery, including Cacna2d2, RIM1/2, and Munc13, have emerged as neuronal‐intrinsic growth inhibitors of axon regeneration. Deletion of these genes individually promotes robust axonal regrowth in the adult CNS. (E) Deletion of GSK3β promotes disinhibition of CRMP2, which in turn enhances microtubule dynamics and growth cone formation at the distal tips of regenerating axons, leading to enhanced axon regeneration. Gene silencing of Fmn2 also promotes axonal regrowth by augmenting microtubule dynamics at the distal axons. Similarly, DCLK2 overexpression facilitates growth cone formation, leading to improved optic nerve regeneration. Co‐deletion of non‐muscle myosin IIA/B, or gene silencing of Porf‐2, effectively remodels growth cone morphology at distal regenerating RGC axons and enhances the efficiency of RGC axonal pathfinding, resulting in improved optic nerve regeneration. (F) In the adult optic nerve, axonal transport of pro‐regenerative α9β1 integrin is largely restricted. However, inactivation of ARF6 or activation of PI3Kδ enables effective delivery of active α9β1 integrin to the growth cone. Similarly, protrudin overexpression drives axonal transport of Rab11 vesicles and α9β1 integrin, leading to enhanced axon regeneration following ONC. (G) Promoting axonal mitochondrial transport has emerged as a therapeutic target for enhancing regenerative growth. Deletion of the mitochondria‐anchoring protein syntaphilin, or overexpression of Armcx1 or the OPTN/KIF5B/TRAK1 complex, induces robust axon regeneration following CNS injury. Similarly, the mitochondrial fusion promoter M1 small molecule stimulates long‐distance optic nerve regeneration via OPA1‐ and MFN2‐dependent mechanisms. (H) Altered lipid metabolism has recently been implicated in regeneration failure in the adult CNS. Redirecting lipid biosynthesis from triglyceride (TG) synthesis for storage towards phospholipid synthesis (such as phosphatidic acid; PA) via deletion of Lipin1 and DGAT1/2 induces robust regeneration following ONC, possibly through increased activation of mTOR and JAK/STAT signaling pathways. Prom1 overexpression reduces cellular cholesterol levels via Smad‐mediated signaling pathways. Cholesterol depletion is known to promote the enlargement of growth cone and facilitate axonal outgrowth
Paper: From Regeneration Failure to Functional Restoration: Unlocking the Neuronal‐Intrinsic Regenerative Capacity as a Therapeutic Frontier for Optic Neuropathy and Glaucoma. Emma Beard, et al. CNS Neurosci Ther. 2026 Feb;32(2). PMC12928094, F3
Pathway figure: Neuronal‐intrinsic mechanisms driving effective axon regeneration following nerve injury
